Organism: Homo sapiens
Source: HPMR, functional category of intercellular communication
Parent category: receptor

Members (7):
- GHSR, GPR39, NMUR1, NMUR2, NTSR1, NTSR2, TRHR

Category: neuromedin u neurotensin ghrelin thyrotropin releasing 7tm a